Pathway figure: Cardiac hypertrophy and HF: the roles of miR-21/miR-21-3p in CMs, CFs, and ECs
Paper: The Cell Type–Specific Functions of miR-21 in Cardiovascular Diseases. Beibei Dai, et al. Front Genet. 2020;11:563166. PMC7714932, F3
Automatic matches of the figure's words to Homo sapiens gene names (unchecked): PTEN, SPRY1, SMAD7, HDAC8, GSK3B

Caption: Cardiac hypertrophy and HF: the roles of miR-21/miR-21-3p in CMs, CFs, and ECs. Reported major signals in CMs. Green lines: in hypertension, miR-21 enhances MT-CYTB mRNA translation in the mitochondria to inhibit hypertrophy. Pink lines: in HF, exosomal miR-21 suppresses the PTEN/AKT signaling to inhibit apoptosis. Yellow lines: miR-21-3p downregulates the HDAC8/p-AKT/GSK3β pathway to decrease hypertrophy. Reported major signals in CFs. Pink lines: miR-21 downregulates PTEN and enhances the AKT/FOXO3 pathway to induce fibrosis. Blue lines: miR-21 inhibits the SMAD7/ERK pathway to induce fibrosis. Green lines: miR-21 downregulates SPRY1/ERK/MAPK to increase fibrosis. Reported major signals in ECs. Pink lines: exosomal miR-21 from CMs downregulates PTEN to decrease EC apoptosis and induce angiogenesis.
